hypotaurine
Rattus norvegicus, Comparative Toxicogenomics Database, MeSH C003949

Interactions in context:
- CDO1 protein results in increased abundance of hypotaurine (PMID 23665415)
